MNXR162278: Peptide-methionine thioredoxin-disulfide S-oxidoreductase

Reaction: Peptide-L-methionine R-S-oxide (MNXM1093934) + Thioredoxin (MNXM741334) = Peptide-L-methionine (MNXM1093935) + thioredoxin disulfide (MNXM729076) + H2O (WATER)
Not balanced or not checked.
Compounds:
- Peptide-L-methionine R-S-oxide (MNXM1093934; biggM:pep_met_LRS)
- Thioredoxin (MNXM741334; keggC:C00342), C10H14N4O4S2*4, charge 0, SMILES [*]N[C@@H](CS)C(=O)N[C@@H]([*])C(=O)N[C@@H]([*])C(=O)N[C@@H](CS)C([*])=O
- Peptide-L-methionine (MNXM1093935; biggM:pep_met__L)
- thioredoxin disulfide (MNXM729076; chebi:18191), C6H8N2O2S2*4, charge 0, SMILES [*]N[C@@H](CSSC[C@H](N[*])C([*])=O)C([*])=O
- H2O (WATER; mnx:WATER), H2O, charge 0, SMILES [H]O[H]

The same reaction in each source database:
- BiGG PMTSS (Peptide-methionine thioredoxin-disulfide S-oxidoreductase): Reduced thioredoxin + Peptide-L-methionine R-S-oxide = H2O H2O + Oxidized thioredoxin + Peptide-L-methionine
